A KEGG ortholog group

Functional classification:
  KEGG Orthology (KO) > Brite Hierarchies > Protein families: genetic information processing > Chromosome and associated proteins
  Chromosome and associated proteins > Prokaryotic type > Chromosome partitioning proteins > Other chromosome partitioning proteins

The ortholog described above: cell division protein WhiA
KEGG ortholog K09762
Symbol: whiA

Genes in model organisms:
  Bacillus subtilis subsp. subtilis 168: whiA
  Mycobacterium tuberculosis H37Rv: whiA

Cross-references:
  COG: COG1481

References:
  Ainsa JA et al. WhiA, a protein of unknown function conserved among gram-positive bacteria, is essential for sporulation in Streptomyces coelicolor A3(2). J Bacteriol 182:5470-8 (2000) doi:10.1128/jb.182.19.5470-5478.2000
  Surdova K et al. The conserved DNA-binding protein WhiA is involved in cell division in Bacillus subtilis. J Bacteriol 195:5450-60 (2013) doi:10.1128/JB.00507-13
